Bestrophin-1 (gene BEST1, UniProt O76090, HMDBP07424, locus 11q13); also called TU15B, Vitelliform macular dystrophy protein 2

Organism: Homo sapiens
Location: Cell membrane; Multi-pass membrane protein; Basolateral cell membrane
General function: Involved in chloride channel activity
Specific function: Forms calcium-sensitive chloride channels. Highly permeable to bicarbonate
Domains: Bestrophin (PF01062)

Associated metabolites
Hydrogen carbonate; Calcium; Chloride ion

References
PMID 14702039, PMID 15489334, PMID 10766140, PMID 9700209, PMID 9662395, PMID 12907679, PMID 11904445, PMID 18400985, PMID 19853238, PMID 10331951, PMID 10394929, PMID 10453731, PMID 10682987, PMID 10798642, PMID 11241846, PMID 11449320, PMID 12187431, PMID 12324875, PMID 14517959, PMID 13129869, PMID 15176385, PMID 15452077, PMID 18179881, PMID 18766995, PMID 19357557